Organisms with evidence: Rhodotorula bogoriensis
Source: MetaCyc

Reaction steps:
1. 13-sophorosyloxydocosanoate 6',6''-diacetate + H2O => H+ + 13-[O(2')-β-D-glucopyranosyl-β-D-glucopyranosyloxy]docosanoate O(6'')-acetate + acetate (EC 3.1.1.6)
   enzyme: 13-sophorosyloxydocosanoate 6',6''-diacetate acetylesterase, gene not recorded; inhibited by N-ethylmaleimide, p-hydroxymercuribenzoate, diisopropyl fluorophosphate
2. 13-[O(2')-β-D-glucopyranosyl-β-D-glucopyranosyloxy]docosanoate O(6'')-acetate + H2O => H+ + sophorosyloxydocosanoate + acetate (EC 3.1.1.6)
   enzyme: 13-[O(2')-β-D-glucopyranosyl-β-D-glucopyranosyloxy]docosanoate O(6'')-acetate acetylesterase, gene not recorded

The pathway described above is: sophorosyloxydocosanoate deacetylation

Identifier: SOPHOROSYLOXYDOCOSANOATE-DEG-PWY
Synonyms: sophorosyloxydocosanoate degradation
Pathway class: Fatty Acid and Lipid Degradation
Expected taxonomic range: Fungi
References: PMID 1245482, 5012313, 5075510, 10843082, 15218385, 12839437

Summary:
Sophorosyloxydocosanoate is an extracellular glycolipid secreted by several yeasts including the ascomycete Starmerella bombicola (previously known as Candida bombicola) and the basidiomycete Rhodotorula bogoriensis (previously known as Candida bogoriensis ATCC 18809) [PMID 15218385][PMID 10843082]. The function of this glycolipid is unknown, but glycolipids such as this are of interest for their biological activities and chemical properties. They are potentially useful in medical, cosmetic and chemical engineering applications. Chemical derivatives of biologically produced sophorolipids have been described [PMID 12839437].

Sophorolipids are relatively rare. They contain the glucose disaccharide sophorose, which has a glucosyl-β-(1,2)glucosyl linkage. sophorose is joined to a hydroxyl group of a hydroxy fatty acid aglycone (in [PMID 5012313]). Analysis of the sophorolipids produced by Rhodotorula bogoriensis revealed des-, mono- and di-acetylated sophorose moieties, with the lipid in the free acid form. The majority of the hydroxy fatty acids had a chain length of 22 carbons, with <10% containing 24 carbons [PMID 15218385].

The biosynthesis of 13-sophorosyloxydocosanoate 6',6''-diacetate in Rhodotorula bogoriensis has been extensively studied by Light and co-workers (see MetaCyc pathway sophorolipid biosynthesis). They characterized three glycolipids produced by Rhodotorula bogoriensis cells as the diacetyl, monoacetyl and unacetylated forms of 13-[O(2')-β-D-glucopyranosyl-β-D-glucopyranosyloxy]docosanoate. An in vivo time course of production of these glycolipids in relation to growth phase suggested that the diacetyl derivative is formed first and is a precursor of the mono- and unacetylated forms. This indicated removal of acetyl groups from the diacetyl form. The glycolipids disappeared from older cultures, suggesting that they were either incorporated into other molecules, or degraded [PMID 5075510].

A catabolic acetylesterase having 13-sophorysyloxydocosanoate 6',6''-diacetate acetylhydrolase (acetylesterase) activity was purified from Rhodotorula bogoriensis cell extracts and partially characterized. Although it had the required activity in vitro, its broad substrate specificity makes conclusions about its in vivo role uncertain. It may also participate in other reactions [PMID 1245482].
